MNXR178698: TRANS-RXNAVI-26408.ce.brachyexp.CPD-7618_CPD-7618

Reaction: geranate [side 1] = geranate [side 2]
Mass and charge balanced. Transport between compartments.

The same reaction in each source database:
- ModelSEED rxn29358 (TRANS-RXNAVI-26408.ce.brachyexp.CPD-7618_CPD-7618): Geranic acid [outside] = Geranic acid [inside]
